Pathway: lipoprotein biosynthesis (diacylglyceryl transfer)
Organism: Anaplasma marginale (strain St. Maries)

Class: Protein modification

Member: Phosphatidylglycerol--prolipoprotein diacylglyceryl transferase, gene lgt (AM1231), UniProt Q5P9I4, EC 2.5.1.145
  L-cysteinyl-[prolipoprotein] + a 1,2-diacyl-sn-glycero-3-phospho-(1'-sn-glycerol) = an S-1,2-diacyl-sn-glyceryl-L-cysteinyl-[prolipoprotein] + sn-glycerol 1-phosphate + H(+) [RHEA:56712]
  Location: Cell inner membrane; Multi-pass membrane protein
  Evidence for the pathway: by sequence model
